Neuroprotective Effects of Celastrol on Transient Global Cerebral Ischemia Rats via Regulating HMGB1/NFKB Signaling Pathway
Neuroprotective Effects of Celastrol on Transient Global Cerebral Ischemia Rats via Regulating HMGB1/NF-κB Signaling Pathway. Bo Zhang, et al. Front Neurosci. 2020;14:847. PMC7433406, F8

Schematic diagram illustrating possible neuroprotective mechanisms of celastrol against glial activation, oxidative stress and neuroinflammation in tGCI/R rats via the high mobility group box 1 (HMGB1) and Toll-like receptor 4 (TLR4) /nuclear factor (NF-κB) pathway. Cerebral ischemia induced HMGB1 nuclear-cytoplasmic translocation and activate TLR4/RAGE, promote the phosphorylation of IκBα, thus inducing the translocation of NF-κB from the cytoplasm to the nucleus, promote gene expression and generate a series of cytokines, thus promoting glial activation, neuroinflammation, oxidative stress, and caspase activation, eventually lead to apoptotic neuronal death. GFAP, glial fibrillary acid protein; Iba-1, ionized calcium binding adaptor molecular 1; ROS, reactive oxygen species; MDA, malondialdehyde; TNF-α, tumor necrosis factor α; IL-β, interleukin-β; IL-6, interleukin-6; IL-10, interleukin-10.

Text mining of the figure suggests these Homo sapiens genes: HMGB1, TLR4, GFAP, BAX, IL1B
Text mining of the figure suggests these Mus musculus genes: Hmgb1, Tlr4, Iba1, Gfap, Bax, Bc1
